Curated chemical-gene interactions, Comparative Toxicogenomics Database
Organism: Homo sapiens

Interactions in context:
- the compound inhibits the reaction [Tetrachlorodibenzodioxin results in increased expression of CSF1 mRNA] (PMID 19147701)
- the compound inhibits the reaction [Tetrachlorodibenzodioxin results in increased expression of CYP19A1 mRNA] (PMID 19147701)
- the compound inhibits the reaction [Tetrachlorodibenzodioxin results in increased expression of MMP2 mRNA] (PMID 19147701)
- the compound inhibits the reaction [Tetrachlorodibenzodioxin results in increased expression of PLA2G4A mRNA] (PMID 19162293)
- the compound inhibits the reaction [Tetrachlorodibenzodioxin results in increased expression of PTGS2 mRNA] (PMID 18388244, 19147701)
- the compound inhibits the reaction [Tetrachlorodibenzodioxin results in increased expression of SERPINB2 mRNA] (PMID 18388244)
- the compound inhibits the reaction [Tetrachlorodibenzodioxin results in increased expression of VEGFA mRNA] (PMID 18388244)

Compound: EGTA acetoxymethyl ester (MeSH C046770)
